Organism: Mus musculus
Source: miRTarBase
Content: experimentally tested microRNA to target interactions; genes are those of the organism named

Repressed targets with strong evidence (5):
- Irf1 (interferon regulatory factor 1): Luciferase reporter assay, qRT-PCR, Western blot (site TCTGTACTAGGAGACAATTGCACTA, TCTGTACTAGGAGACAGACTGAGGA); PMID 28196914
- Nkrf (NF-kappaB repressing factor): Luciferase reporter assay, qRT-PCR, Western blot; PMID 23808420
- Pias3 (protein inhibitor of activated STAT 3): Luciferase reporter assay, qRT-PCR, Western blot (site TCTTTGACCATACAGTCGGGCG, GGCCUGGAUUACUCUUGCACCU); PMID 22517757
- Pten (phosphatase and tensin homolog): Luciferase reporter assay, Western blot; PMID 25790935
- Socs5 (suppressor of cytokine signaling 5): Luciferase reporter assay, qRT-PCR, Western blot (site GGTTCTGTCCTAGCCATTTGCACTA, GGTTCTGTOCTAGCCATGACTGGTTA); PMID 28196914

Weak evidence from HITS-CLIP, PMID 21258322 (3):
Map3k12, Homez, Inpp5e

Weak evidence from HITS-CLIP, PMID 23142080 (3):
- Fgfr1op2 (FGFR1 oncogene partner 2)
- Timp2 (tissue inhibitor of metalloproteinase 2)
- Nfia (nuclear factor I/A)

Weak evidence from HITS-CLIP, PMID 23597149 (2):
Mup13, Mup7

Weak evidence from HITS-CLIP, PMID 25083871 (6):
- Acbd5 (acyl-Coenzyme A binding domain containing 5)
- Arrdc3 (arrestin domain containing 3)
- Kdm2a (lysine (K)-specific demethylase 2A)
- Snx27 (sorting nexin family member 27)
- Tmem25 (transmembrane protein 25)
- Ubap2l (ubiquitin-associated protein 2-like)

microRNA: mmu-miR-301a-3p
